7-cyano-7-deazaguanine biosynthesis in Bacteroides fragilis (strain ATCC 25285 / DSM 2151 / CCUG 4856 / JCM 11019 / LMG 10263 / NCTC 9343 / Onslow / VPI 2553 / EN-2)

Class: Purine metabolism

Member: 7-cyano-7-deazaguanine synthase, gene queC (BF1396), UniProt Q5LFI6, EC 6.3.4.20
  7-carboxy-7-carbaguanine + NH4(+) + 2 ATP => 7-cyano-7-carbaguanine + 2 AMP + 2 diphosphate + 2 H(+) [RHEA:27982]
  7-carboxy-7-carbaguanine + ATP + H(+) => 7-carboxyadenylyl-7-carbaguanine + diphosphate [RHEA:85175]
  7-carboxyadenylyl-7-carbaguanine + NH4(+) => 7-amido-7-carbaguanine + AMP + 2 H(+) [RHEA:85179]
  7-amido-7-carbaguanine + ATP => 7-iminomethyladenylyl-7-carbaguanine + diphosphate [RHEA:85183]
  7-iminomethyladenylyl-7-carbaguanine => 7-cyano-7-carbaguanine + AMP + H(+) [RHEA:85187]
  Cofactors: Zn(2+)
  Evidence for the pathway: by sequence model
